# PdxW - Rhizobiales

Organism: Rhizobiales
Source: RegPrecise 3
Regulator type: Transcription factor
Genomes: Mesorhizobium loti MAFF303099 (1 genes); Bradyrhizobium japonicum USDA 110 (1 genes); Bradyrhizobium sp. BTAi1 (1 genes); Azorhizobium caulinodans ORS 571 (1 genes)
Most common sites: GATTGGTC-(16)-GATTGGTT-(8)-GACCAATG, AATTGGTC-(16)-AATTGGCA-(8)-GACCAAAT, AAGTGGTT-(16)-AAGTGGAA-(8)-AACCACTT, GATTGGTC-(16)-TATTGGAT-(9)-GTCCAATC

Regulated gene orthologs, most conserved first:
- pdxO (Pyridoxamine 5'-phosphate oxidase-related, FMN-binding protein): 4 of 4 genomes (mll1820, blr4155, BBta_6495, AZC_0404)

Biological process: Pyridoxine/pyridoxal homeostasis
Effector: Pyridoxal-5-phosphate
Regulator family: GntR/MocR
